Curated chemical-gene interactions, Comparative Toxicogenomics Database
Organism: Rattus norvegicus

Effects on cell and tissue processes:
- the compound results in decreased ATP biosynthetic process, in Hepatocytes, Cells, Cultured (PMID 29655783)

Compound: alectinib (MeSH C582670)
